Reaction: S-Adenosyl-L-methionine + Selenocysteine <-> S-Adenosyl-L-homocysteine + Se-Methylselenocysteine (SABIO-RK)
Pathways: Metabolic pathways; Selenocompound metabolism
KEGG Reaction: R04931
MetaNetX Reaction: MNXR109228
MetaCyc Reaction: RXN-11061

Astragalus bisulcatus: selenocysteine Se-methyltransferase (EC 2.1.1.280).
  - Selenocysteine + S-Adenosyl-L-methionine => S-Adenosyl-L-homocysteine + Se-Methylselenocysteine; pH 6, 30 °C; Km(Selenocysteine) 0.0003 M